Curated lipid reactions of one Synechocystis sp. PCC 6803 substr. Kazusa enzyme (SwissLipids):

1. phytol + CTP => H+ + CDP + phytyl phosphate (RHEA:38056)

The entry described above is vte5 (Phytol kinase, P74653), Synechocystis sp. PCC 6803 substr. Kazusa.